daraxonrasib
Type: synthetic organic, approved drug

Targets:
- KRAS [KRAS] (inhibitor, inhibition; pKd 6.4; human; PMID 38593348)
- KRAS [KRAS] (inhibitor, inhibition; pKd 6.9; human; PMID 38593348)
- KRAS [KRAS] (inhibitor, inhibition; pKd 6.8; human; PMID 38593348)